# 1-acylglycerophosphocholine O-acyltransferase
EC 2.3.1.23
Class: Transferases > Acyltransferases > Transferring groups other than aminoacyl groups
Systematic name: acyl-CoA:1-acyl-sn-glycero-3-phosphocholine O-acyltransferase
Also called: lysolecithin acyltransferase; 1-acyl-sn-glycero-3-phosphocholine acyltransferase; acyl coenzyme A-monoacylphosphatidylcholine acyltransferase; acyl-CoA:1-acyl-glycero-3-phosphocholine transacylase; lysophosphatide acyltransferase; lysophosphatidylcholine acyltransferase

Reaction
- acyl-CoA + 1-acyl-sn-glycero-3-phosphocholine = CoA + 1,2-diacyl-sn-glycero-3-phosphocholine

Reactions in KEGG
- Acyl-CoA + 1-Organyl-2-lyso-sn-glycero-3-phosphocholine <=> CoA + 1-Radyl-2-acyl-sn-glycero-3-phosphocholine (R03438)
- Phosphatidylethanolamine + CoA <=> 1-Acyl-sn-glycero-3-phosphoethanolamine + Acyl-CoA (R04480)
- Acyl-CoA + 1-Acyl-sn-glycero-3-phosphocholine <=> CoA + Phosphatidylcholine (R01318)

Substrates
- acyl-CoA; 1-acyl-sn-glycero-3-phosphocholine

Products
- CoA; 1,2-diacyl-sn-glycero-3-phosphocholine

Pathways
- Glycerophospholipid metabolism (map00564)

Comment
- Acts preferentially with unsaturated acyl-CoA derivatives. 1-Acyl-sn-glycero-3-phosphoinositol can also act as acceptor.

Orthologs
- lysophosphatidylcholine acyltransferase / lyso-PAF acetyltransferase (LPCAT1_2, K13510): human LPCAT2, LPCAT1; Arabidopsis AT1G80950, AT2G45670
- lysophospholipid acyltransferase 5 (LPCAT3, MBOAT5, K13515): human LPCAT3
- lysophospholipid acyltransferase (LPCAT4, AGPAT7, K13512): human LPCAT4
- lysophospholipid acyltransferase (LPT1, ALE1, K13519): budding yeast ALE1; Arabidopsis LPLAT1, LPLAT2

History
- EC 2.3.1.23 created 1972

References
- Bell RM and Coleman RA. Enzymes of glycerolipid synthesis in eukaryotes. Annu Rev Biochem 49:459-87 (1980) PMID:6250446
- Hill EE and Lands WE. Incorporation of long-chain and polyunsaturated acids into phosphatidate and phosphatidylcholine. Biochim Biophys Acta 152:645-8 (1968) PMID:5661029
- Miki Y et al. Acyl-acceptor specificities of 1-acylglycerolphosphate acyltransferase and 1-acylglycerophosphorylcholine acyltransferase resolved from rat liver microsomes. Eur J Biochem 81:433-41 (1977) PMID:598375
- van den Bosch H et al. The acylation of 1-acylglycero-3-phosphorylcholines by rat-liver microsomes. Biochim Biophys Acta 144:613-23 (1967) PMID:6078124
